# hsa-miR-3177-3p

Organism: Homo sapiens
Source: miRTarBase
Content: experimentally tested microRNA to target interactions; genes are those of the organism named

Weak evidence from CLASH, PMID 23622248 (4):
SSR3, ENO1, DDX49, ZNF282

Weak evidence from HITS-CLIP, PMID 19536157 (1):
S1PR1

Weak evidence from HITS-CLIP, PMID 23313552 (1):
ADCY9

Weak evidence from PAR-CLIP, PMID 20371350 (1):
- TET3 (tet methylcytosine dioxygenase 3)

Weak evidence from PAR-CLIP, PMID 23592263 (2):
ATP6V0B, CASKIN1

Weak evidence from PAR-CLIP, PMID 24398324 (1):
- BCL9L (BCL9 like)

Weak evidence from PAR-CLIP, PMID 26701625 (5):
- CAPN1 (calpain 1)
- DCXR (dicarbonyl and L-xylulose reductase)
- FOXK1 (forkhead box K1)
- NFIC (nuclear factor I C)
- SREBF1 (sterol regulatory element binding transcription factor 1)

Weak evidence from PAR-CLIP, PMID 27292025 (2):
- TMEM184B (transmembrane protein 184B)
- SBK1 (SH3 domain binding kinase 1)
